RASL11B (Homo sapiens): relations recorded in Comparative Toxicogenomics Database
Pathway Commons computed the links between genes from records about chemicals. Many just mean that two genes share a chemical or a treatment in the cited papers.

RASL11B has its expression controlled by NOG [PMID 27188386]; TGFB1 [PMID 30165855].
RASL11B is affected by 17alpha-ethynylestradiol [PMID 18936297, 26865667]; 17beta-estradiol [PMID 30165855]; 2-methylcholine [PMID 21179406]; 5-aza-2'-deoxycytidine [PMID 23300844]; Arsenic [PMID 32525701]; Copper [PMID 24690739]; Enterolactone [PMID 19167446]; all-trans-retinoic acid [PMID 23724009]; arsenite(3-) [PMID 23974009]; benzo[a]pyrene [PMID 20064835, 27901495, 35870112]; bisphenol A [PMID 31601247]; butanal [PMID 26079696]; cadmium atom [PMID 35301059]; calcitriol [PMID 21592394, 26485663]; cisplatin [PMID 23300844]; coumestrol [PMID 19167446]; disulfiram [PMID 24690739]; dorsomorphin [PMID 27188386]; doxorubicin [PMID 29803840]; entinostat [PMID 26272509, 27188386]; fulvestrant [PMID 31601247]; genistein [PMID 26865667]; iron dichloride [PMID 35984750]; melphalan [PMID 22363485]; methylisothiazolinone [PMID 31629900].
RASL11B is affected by methylmercury chloride [PMID 23458150, 34089799]; nickel atom [PMID 25583101]; phenylmercury acetate [PMID 26272509, 27188386]; sunitinib [PMID 31533062]; testosterone [PMID 21592394]; trichostatin A [PMID 24935251]; triclosan [PMID 30510588]; tunicamycin [PMID 22378314]; urethane [PMID 28818685]; valproic acid [PMID 23179753, 24383497, 24935251, 25979313, 26272509, 27188386 and 1 more]; vorinostat [PMID 26272509, 27188386]; zoledronic acid [PMID 24714768].